GNG3: pathway-derived functional interactions
Reactome functional interaction network. Organism: Homo sapiens.

GNG3 acts on [catalysis] ADCY2, ADCY5, ADCY6, CACNA1A, CACNA1B, CACNA1E, GARNL3, GRK2, GRK3, KCNJ3, KCNJ5, KCNJ6, KCNJ9, RAP1GAP.
GNG3 is acted on by [catalysis] GCG, GCGR, GRK5, PDC.
GNG3 is functionally linked, without direction, to [same complex, shared input] ADORA3, ADRA2B, ADRA2C, ADRB1, ADRB2, ADRB3, BDKRB1, BDKRB2, CCL18, CCL20, CCL21, CCL26, CCL27, CHRM1, CHRM2, CHRM3, CHRM4, CHRM5, CX3CL1, DRD2, DRD4, GNAI1, GNAI2, GNAI3, GNAL, GNAO1, GNAQ, GNAT1, GRM1, GRM2, GRM3, GRM4, GRM5, GRM6, GRM7, GRM8, HRH2, HTR1A, HTR1B, HTR1D, HTR1E, HTR1F, HTR4, HTR5A, HTR6, HTR7, OPRD1, OPRK1, OPRL1, OPRM1, RHO, SSTR1, SSTR2, SSTR3, SSTR4, SSTR5.
GNG3 is functionally linked, without direction, to [same complex] C5AR1, CCR1, CCR10, CCR4, CCR6, CCR7, CCR8, CXCR2, CXCR4, CXCR6, GNA11, GNA14, GNA15, GNAS, GNB1, GNB2, GNB3, GNB4, GNB5.
GNG3 is inhibited by (-) [inhibition] GPSM2.